EC 3.5.4.6, AMP deaminase (SABIO-RK enzyme)
Other names: AMP aminohydrolase; adenylic acid deaminase; AMP aminase; adenylic deaminase; adenylate deaminase; 5-AMP deaminase; adenosine 5-monophosphate deaminase; 5-adenylate deaminase; adenyl deaminase; 5-adenylic acid deaminase; adenosine monophosphate deaminase; adenylate aminohydrolase; adenylate desaminase; adenosine 5-phosphate aminohydrolase; 5-adenylate deaminase
Class: Hydrolases > Acting on carbon-nitrogen bonds, other than peptide bonds > In cyclic amidines

Reactions measured:
- H2O + AMP <-> NH3 + IMP
- H2O + dAMP <-> NH3 + dIMP